# Dehydrogenation; Synthesis: reactions of human microbiome metabolites

Source: MiMeDB, the Microbial Metabolites Database

## Reactions (main precursor => main product)
L-Serine => Adenosine 3',5'-diphosphate; enzyme: Holo-[acyl-carrier-protein] synthase; found in 588 microbes, among them Listeria welshimeri, Arthrobacter sp. FB24, Burkholderia cenocepacia, Shewanella sp. ANA-3, Magnetococcus marinus, Mycobacterium ulcerans, Clostridium novyi, Mycobacterium smegmatis, Bacillus thuringiensis, Campylobacter fetus, Bifidobacterium adolescentis, Escherichia coli, Pelobacter carbinolicus, Candidatus Ruthia magnifica, Paracoccus denitrificans, Yersinia enterocolitica, Azoarcus sp. BH72, Mycobacterium bovis, Neisseria meningitidis, Borrelia turicatae, Arthrobacter aurescens, Shewanella sp. W3-18-1, Shewanella amazonensis, Nocardioides sp. JS614, Mycobacterium sp. KMS, bacilliformis, Burkholderia mallei, Desulfovibrio vulgaris, Polaromonas naphthalenivorans, Campylobacter jejuni, Acidovorax sp. JS42, Verminephrobacter eiseniae, Halorhodospira halophila, Streptococcus pyogenes, Lactococcus lactis, Methylibium petroleiphilum, Streptococcus salivarius, Shewanella baltica, Burkholderia pseudomallei, Rhodobacter sphaeroides, Mycobacterium sp. JLS, Shewanella loihica, Saccharopolyspora erythraea, Herminiimonas arsenicoxydans, thermodenitrificans, Desulfotomaculum reducens, Burkholderia vietnamiensis, Corynebacterium glutamicum, Chlorobium phaeovibrioides, Polynucleobacter necessarius, Yersinia pestis, Streptococcus suis, Enterobacter sp. 638, Salinispora tropica, Caldicellulosiruptor saccharolyticus, Shewanella putrefaciens, Orientia tsutsugamushi, Clavibacter michiganensis, Candidatus Vesicomyosocius okutanii, Bradyrhizobium sp. BTAi1, Vibrio cholerae, Dehalococcoides sp. BAV1, Acidiphilium cryptum, Staphylococcus aureus, Clostridium kluyveri, Mycobacterium tuberculosis, Roseiflexus sp. RS-1, Sphingomonas wittichii, Limosilactobacillus reuteri, Brucella ovis, beijerinckii, Nitratiruptor sp. SB155-2, Sulfurovum sp. NBC37-1, Janthinobacterium sp. Marseille, Klebsiella pneumoniae, Alkaliphilus metalliredigens, Sinorhizobium medicae, Marinomonas sp. MWYL1, Kineococcus radiotolerans, pseudotuberculosis, Bacillus cytotoxicus, Campylobacter curvus, Anaeromyxobacter sp. Fw109-5, Parvibaculum lavamentivorans, Campylobacter hominis, Xanthobacter autotrophicus, Cronobacter sakazakii, Vibrio campbellii, Roseiflexus castenholzii, amyloliquefaciens, Campylobacter concisus, Citrobacter koseri, Arcobacter butzleri, Rickettsia canadensis, Rickettsia massiliae, Bacillus pumilus, Shewanella sediminis, Serratia proteamaculans, Rickettsia akari, Rickettsia rickettsii, Rickettsia bellii, Shewanella pealeana, Azorhizobium caulinodans, Dinoroseobacter shibae, Salinispora arenicola, Alkaliphilus oremlandii, Lactobacillus helveticus, Burkholderia multivorans, Herpetosiphon aurantiacus, Petrotoga mobilis, Delftia acidovorans, Bartonella tribocorum, Lachnoclostridium phytofermentans, Brucella canis, Salmonella enterica, Acholeplasma laidlawii, Bacillus weihenstephanensis, Methylobacterium extorquens, Chloroflexus aurantiacus, Renibacterium salmoninarum, Chlamydia trachomatis, Brucella suis, Thermoanaerobacter sp. X514, Thermoanaerobacter pseudethanolicus, Finegoldia magna, Leptospira biflexa, Caulobacter sp. K31, Shewanella halifaxensis, Methylobacterium sp. 4-46, Ureaplasma parvum, Candidatus Desulforudis audaxviator, Streptococcus pneumoniae, Shewanella woodyi, Methylobacterium radiotolerans, Leuconostoc citreum, Streptomyces griseus, Leptothrix cholodnii, Exiguobacterium sibiricum, Burkholderia ambifaria, Methylobacterium populi, Natranaerobius thermophilus; source RHEA
Carbon monoxide => di-mu-Sulfido-diiron(1+); enzyme: Acetyl-CoA decarbonylase/synthase complex subunit alpha; found in 26 microbes, among them Methanothermobacter thermautotrophicus, Archaeoglobus fulgidus, Methanothrix soehngenii, Methanosarcina thermophila, Methanococcoides burtonii, Methanosarcina barkeri, Methanosarcina mazei, Methanocaldococcus jannaschii, Methanosarcina acetivorans, Methanopyrus kandleri, Moorella thermoacetica, Rhodospirillum rubrum, Carboxydothermus hydrogenoformans; source RHEA